TSPAN9 (Homo sapiens): relations recorded in Comparative Toxicogenomics Database
Gene-to-gene relations here were derived automatically, often by joining two papers through a shared chemical. They need not mean that one gene acts on the other.

TSPAN9 has its expression controlled by PPARA [PMID 19710929].
TSPAN9 is affected by 17beta-estradiol [PMID 31614463, 32234386, 32387340]; 2,4,6-tribromophenol [PMID 31675489]; 4,4'-sulfonyldiphenol [PMID 31601247]; Aflatoxin B2 alpha [PMID 30157460]; CGP 52608 [PMID 28238834]; N(alpha)-methyl-L-tryptophan [PMID 31054353]; S-(1,2-dichlorovinyl)-L-cysteine [PMID 35811015]; aflatoxin B1 [PMID 30157460]; aristolochic acid A [PMID 33212167]; benzo[a]pyrene [PMID 19770486, 22316170, 27901495, 30157460, 32234424]; benzo[e]pyrene [PMID 30157460]; beta-naphthoflavone [PMID 32858204]; bisphenol A [PMID 31601247, 32156529, 32387340, 34947998]; cisplatin [PMID 19561079]; cyclosporin A [PMID 25562108]; gallic acid [PMID 34408198]; isobutanol [PMID 29432896]; lipopolysaccharide [PMID 35811015]; methapyrilene [PMID 30157460]; perfluorooctanoic acid [PMID 26879310]; pirinixic acid [PMID 19710929]; potassium chromate [PMID 22714537]; silicon dioxide [PMID 25895662, 34973136]; sunitinib [PMID 31533062]; valproic acid [PMID 23179753, 29154799].
TSPAN9 is in a complex with RORA.